eps
Bacillus subtilis 168, DBTBS 4.1

Genes; Synonyms; Direction; Genome position; function, COG ID and conserved groups, where given
yveK; epsA; -; 3528181..3528885
yveL; epsB; -; 3527492..3528175
yveM; epsC; -; 3525437..3527233
yveN; epsD; -; 3524280..3525425
yveO; epsE; -; 3523447..3524283
yveP; epsF; -; 3522300..3523454
yveQ; epsG; -; 3521200..3522303
yveR; epsH; -; 3520141..3521175
yveS; epsI; -; 3519060..3520136
yveT; epsJ; -; 3518029..3519063
yvfA; epsK; -; 3517703..3518032
yvfB; epsK; -; 3516516..3517553
yvfC; epsL; -; 3515911..3516519; yvfC-LAC
yvfD; epsM; -; 3515264..3515914; yvjF-LAC
yvfE; epsN; -; 3514093..3515259
yvfF; epsO; -; 3513146..3514114
Operon evidence: Genome analysis. Transcriptional fusions of lacZ to the yveK and yveM upstream regions indicate that yveM does not have its own promoter (D. Kearns, personal communication). However, Northern blotting experiments by Yoshida show a 1.2 kb yveKL transcript, which may be due to a readthrough terminator downstream of yveL. Note that yvfA and yvfB constitute one gene (epsK); this gene is listed as two ORFs due to a sequencing error (Kearns et al).
Reference: Yoshida K, et al. (2003), Kearns DB, et al. (2005)
Comments:
Binding factor
Regulation; Location; Absolute position; Binding seq.(cis-element); Experimental evidence
SigA; Promoter; -44:+6; 3529906..3529955; TTTTGCAATTTTTAAATAATAACGTTTTCTTTTATAATCCAATCATTAAC
Kearns DB, et al. (2005): PE
SinR; Negative; -163:-124; 3530036..3530075; TCGTTATTTCGTTCATTATAAGGAATTTTTCGTTCTTTAT
Kearns DB, et al. (2005): GS FT RG
SinR; Negative; -73:-48; 3529960..3529985; TTTGTTCTCTAAAGAGAACTTATTGG
Kearns DB, et al. (2005): GS FT RG
